Curated chemical-gene interactions, Comparative Toxicogenomics Database
Organism: Rattus norvegicus

Interactions in context:
- the compound binds to and results in decreased activity of GRIN2B protein (PMID 9729614)
- Spermine inhibits the reaction [the compound binds to and results in decreased activity of GRIN2B protein] (PMID 9729614)

Compound: 4-(3-(4-(4-fluoro-phenyl)-3,6-dihydro-2H-pyridin-1-yl)-2-hydroxy-propoxy)-benzamide (MeSH C111258)
